# Cyamemazine
KEGG drug group DG00872

[Class]
- Neuropsychiatric agent
- DG03200  Antipsychotic agent
- DG01905  Phenothiazine antipsychotics

[Members]
- D07307  Cyamemazine (INN)
- D07756  Cyamemazine tartrate

[Comment]
- ATC code: N05AA06
